# 12beta-hydroxysteroid dehydrogenase
EC 1.1.1.238
Class: Oxidoreductases > Acting on the CH-OH group of donors > With NAD+ or NADP+ as acceptor
Systematic name: 12beta-hydroxysteroid:NADP+ 12-oxidoreductase
Also called: 12beta-hydroxy steroid (nicotinamide adenine dinucleotide phosphate) dehydrogenase

## Reaction
- 3alpha,7alpha,12beta-trihydroxy-5beta-cholan-24-oate + NADP+ = 3alpha,7alpha-dihydroxy-12-oxo-5beta-cholan-24-oate + NADPH + H+

## Reactions in KEGG
- 3alpha,7alpha,12beta-Trihydroxy-5beta-cholanate + NADP+ <=> 3alpha,7alpha-Dihydroxy-12-oxo-5beta-cholanate + NADPH + H+ (R03495)

## Substrates
- 3alpha,7alpha,12beta-trihydroxy-5beta-cholan-24-oate; NADP+

## Products
- 3alpha,7alpha-dihydroxy-12-oxo-5beta-cholan-24-oate; NADPH; H+

## Pathways
- Secondary bile acid biosynthesis (map00121)

## Comment
- Acts on a number of bile acids, both in their free and conjugated forms.

## History
- EC 1.1.1.238 created 1992

## References
- Edenharder R and Pfutzner A. Characterization of NADP-dependent 12 beta-hydroxysteroid dehydrogenase from Clostridium paraputrificum. Biochim Biophys Acta 962:362-70 (1988) PMID:3167086
